Organism: Bos taurus
Type: enzyme
General function: Involved in calcium ion binding
Specific function: Clathrin is the major protein of the polyhedral coat of coated pits and vesicles.

## Associated metabolites
Calcium

Protein: Clathrin light chain B (gene CLTB, UniProt P04975, BMDBP02744)